Regulated entity: PREB
Type: protein
Organism: Homo sapiens
Identifier: Q9HCU5
Protein name: Guanine nucleotide-exchange factor SEC12

Curated causal relations that act on it:
1. LTK (Leukocyte tyrosine kinase receptor) down-regulates the activity of PREB by phosphorylation at Tyr10 (RRRAPELyRAPFPLY).
  Evidence (PMID 31227593; Homo sapiens, HeLa cell): Furthermore, we show that LTK interacts with and phosphorylates Sec12. Expression of a phosphoablating mutant of Sec12 reduces the efficiency of ER export. Thus, LTK-to-Sec12 signaling represents the first example of an ER-resident signaling module with the potential to regulate proteostasis.Altogether, we propose that Sec12 is phosphorylated in a manner dependent on LTK and that this phosphorylation affects ERES function.